A KEGG ortholog group

Name of this ortholog: developmental pluripotency-associated protein 2/4
KEGG ortholog K28989
Symbol: DPPA2_4

[Genes in model organisms]
- Homo sapiens (human): DPPA2, DPPA4
